Xenobiotic degradation in Sphingobium sp. (strain YBL2)

Class: Xenobiotic degradation

Member: N,N-dimethyl phenylurea N-demethylase subunit alpha, gene pdmA, UniProt S5RR11, EC 1.14.15.38
  a 1,1-dimethyl-3-phenylurea + 2 reduced [2Fe-2S]-[ferredoxin] + O2 + 2 H(+) => a 1-methyl-3-phenylurea + formaldehyde + 2 oxidized [2Fe-2S]-[ferredoxin] + H2O [RHEA:65768] PMID:24123738
  isoproturon + 2 reduced [2Fe-2S]-[ferredoxin] + O2 + 2 H(+) => 1-methyl-3-[4-(propan-2-yl)phenyl]urea + formaldehyde + 2 oxidized [2Fe-2S]-[ferredoxin] + H2O [RHEA:65772] PMID:24123738
  chlorotoluron + 2 reduced [2Fe-2S]-[ferredoxin] + O2 + 2 H(+) => 3-(3-chloro-4-methylphenyl)-1-methylurea + formaldehyde + 2 oxidized [2Fe-2S]-[ferredoxin] + H2O [RHEA:65776] PMID:24123738
  metoxuron + 2 reduced [2Fe-2S]-[ferredoxin] + O2 + 2 H(+) => 3-(3-chloro-4-methoxylphenyl)-1-methylurea + formaldehyde + 2 oxidized [2Fe-2S]-[ferredoxin] + H2O [RHEA:65780] PMID:24123738
  monuron + 2 reduced [2Fe-2S]-[ferredoxin] + O2 + 2 H(+) => 3-(4-chlorophenyl)-1-methylurea + formaldehyde + 2 oxidized [2Fe-2S]-[ferredoxin] + H2O [RHEA:65784] PMID:24123738
  diuron + 2 reduced [2Fe-2S]-[ferredoxin] + O2 + 2 H(+) => 3-(3,4-dichlorophenyl)-1-methylurea + formaldehyde + 2 oxidized [2Fe-2S]-[ferredoxin] + H2O [RHEA:65788] PMID:24123738
  fluometuron + 2 reduced [2Fe-2S]-[ferredoxin] + O2 + 2 H(+) => 3-[3-(trifluoromethyl)phenyl]-1-methylurea + formaldehyde + 2 oxidized [2Fe-2S]-[ferredoxin] + H2O [RHEA:65792] PMID:24123738
  fenuron + 2 reduced [2Fe-2S]-[ferredoxin] + O2 + 2 H(+) => 1-methyl-3-phenylurea + formaldehyde + 2 oxidized [2Fe-2S]-[ferredoxin] + H2O [RHEA:65796] PMID:24123738
  Cofactors: [2Fe-2S] cluster, Fe cation
  Regulation: Activity is stimulated in vitro by coexpression of a [3Fe-4S]-type ferredoxin.
  Function: Part of the multicomponent N,N-dimethyl phenylurea N-demethylase responsible for the initial N-demethylation step during the bacterial metabolism of N,N-dimethyl-substituted phenylurea herbicides (PubMed:24123738). Catalyzes the mono-N-demethylation of N,N-dimethyl-substituted phenylurea herbicides to their mono-N-demethylated derivatives (PubMed:24123738). Is active on isoproturon (IPU), chlorotoluron, metoxuron, monoron, diuron, fluometuron and fenuron, but cannot transform the N-methoxy-N-methyl-substituted herbicides (PubMed:24123738).
  Evidence for the pathway: curator inference (PMID:24123738)
Member: N,N-dimethyl phenylurea N-demethylase subunit beta, gene pdmB, UniProt S5SC42, EC 1.14.15.38
  a 1,1-dimethyl-3-phenylurea + 2 reduced [2Fe-2S]-[ferredoxin] + O2 + 2 H(+) => a 1-methyl-3-phenylurea + formaldehyde + 2 oxidized [2Fe-2S]-[ferredoxin] + H2O [RHEA:65768] PMID:24123738
  isoproturon + 2 reduced [2Fe-2S]-[ferredoxin] + O2 + 2 H(+) => 1-methyl-3-[4-(propan-2-yl)phenyl]urea + formaldehyde + 2 oxidized [2Fe-2S]-[ferredoxin] + H2O [RHEA:65772] PMID:24123738
  chlorotoluron + 2 reduced [2Fe-2S]-[ferredoxin] + O2 + 2 H(+) => 3-(3-chloro-4-methylphenyl)-1-methylurea + formaldehyde + 2 oxidized [2Fe-2S]-[ferredoxin] + H2O [RHEA:65776] PMID:24123738
  metoxuron + 2 reduced [2Fe-2S]-[ferredoxin] + O2 + 2 H(+) => 3-(3-chloro-4-methoxylphenyl)-1-methylurea + formaldehyde + 2 oxidized [2Fe-2S]-[ferredoxin] + H2O [RHEA:65780] PMID:24123738
  monuron + 2 reduced [2Fe-2S]-[ferredoxin] + O2 + 2 H(+) => 3-(4-chlorophenyl)-1-methylurea + formaldehyde + 2 oxidized [2Fe-2S]-[ferredoxin] + H2O [RHEA:65784] PMID:24123738
  diuron + 2 reduced [2Fe-2S]-[ferredoxin] + O2 + 2 H(+) => 3-(3,4-dichlorophenyl)-1-methylurea + formaldehyde + 2 oxidized [2Fe-2S]-[ferredoxin] + H2O [RHEA:65788] PMID:24123738
  fluometuron + 2 reduced [2Fe-2S]-[ferredoxin] + O2 + 2 H(+) => 3-[3-(trifluoromethyl)phenyl]-1-methylurea + formaldehyde + 2 oxidized [2Fe-2S]-[ferredoxin] + H2O [RHEA:65792] PMID:24123738
  fenuron + 2 reduced [2Fe-2S]-[ferredoxin] + O2 + 2 H(+) => 1-methyl-3-phenylurea + formaldehyde + 2 oxidized [2Fe-2S]-[ferredoxin] + H2O [RHEA:65796] PMID:24123738
  Regulation: Activity is stimulated in vitro by coexpression of a [3Fe-4S]-type ferredoxin.
  Function: Part of the multicomponent N,N-dimethyl phenylurea N-demethylase responsible for the initial N-demethylation step during the bacterial metabolism of N,N-dimethyl-substituted phenylurea herbicides (PubMed:24123738). Catalyzes the mono-N-demethylation of N,N-dimethyl-substituted phenylurea herbicides to their mono-N-demethylated derivatives (PubMed:24123738). Is active on isoproturon (IPU), chlorotoluron, metoxuron, monoron, diuron, fluometuron and fenuron, but cannot transform the N-methoxy-N-methyl-substituted herbicides (PubMed:24123738).
  Evidence for the pathway: curator inference (PMID:24123738)
